Siroheme biosynthesis in Thiobacillus denitrificans (strain ATCC 25259 / T1)

Class: Porphyrin-containing compound metabolism

Sub-pathway: precorrin-2 from uroporphyrinogen III
Step 1 of 1: Siroheme synthase, gene cysG (Tbd_2471), UniProt Q3SG32, EC 2.1.1.107, 1.3.1.76, 4.99.1.4
  uroporphyrinogen III + 2 S-adenosyl-L-methionine = precorrin-2 + 2 S-adenosyl-L-homocysteine + H(+) [RHEA:32459]
  precorrin-2 + NAD(+) = sirohydrochlorin + NADH + 2 H(+) [RHEA:15613]
  siroheme + 2 H(+) = sirohydrochlorin + Fe(2+) [RHEA:24360]
  Function: Multifunctional enzyme that catalyzes the SAM-dependent methylations of uroporphyrinogen III at position C-2 and C-7 to form precorrin-2 via precorrin-1. Then it catalyzes the NAD-dependent ring dehydrogenation of precorrin-2 to yield sirohydrochlorin. Finally, it catalyzes the ferrochelation of sirohydrochlorin to yield siroheme.
  Evidence for the pathway: by sequence model

Sub-pathway: sirohydrochlorin from precorrin-2
Step 1 of 1: Siroheme synthase, gene cysG (Tbd_2471), UniProt Q3SG32, EC 2.1.1.107, 1.3.1.76, 4.99.1.4
  uroporphyrinogen III + 2 S-adenosyl-L-methionine = precorrin-2 + 2 S-adenosyl-L-homocysteine + H(+) [RHEA:32459]
  precorrin-2 + NAD(+) = sirohydrochlorin + NADH + 2 H(+) [RHEA:15613]
  siroheme + 2 H(+) = sirohydrochlorin + Fe(2+) [RHEA:24360]
  Evidence for the pathway: by sequence model

Sub-pathway: siroheme from sirohydrochlorin
Step 1 of 1: Siroheme synthase, gene cysG (Tbd_2471), UniProt Q3SG32, EC 2.1.1.107, 1.3.1.76, 4.99.1.4
  uroporphyrinogen III + 2 S-adenosyl-L-methionine = precorrin-2 + 2 S-adenosyl-L-homocysteine + H(+) [RHEA:32459]
  precorrin-2 + NAD(+) = sirohydrochlorin + NADH + 2 H(+) [RHEA:15613]
  siroheme + 2 H(+) = sirohydrochlorin + Fe(2+) [RHEA:24360]
  Function: Multifunctional enzyme that catalyzes the SAM-dependent methylations of uroporphyrinogen III at position C-2 and C-7 to form precorrin-2 via precorrin-1. Then it catalyzes the NAD-dependent ring dehydrogenation of precorrin-2 to yield sirohydrochlorin. Finally, it catalyzes the ferrochelation of sirohydrochlorin to yield siroheme.
  Evidence for the pathway: by sequence model
